MNXR202752: reaction in the MetaNetX namespace

Reaction: 2-Dehydro-D-glucose (MNXM1104378) + L-glutamate (MNXM741173) = (2S)-2-[(E)-{[(2R,3S,4R,5R)-2,3,4,5-tetrahydroxyoxan-2-yl]methylidene}amino]pentanedioate (MNXM1409464) + H(+) (MNXM1) + H2O (WATER)
Mass and charge balanced.
Compounds:
- 2-Dehydro-D-glucose (MNXM1104378; keggC:C02779), C6H10O6, charge 0, SMILES O=C1[C@H](O)O[C@H](CO)[C@@H](O)[C@@H]1O
- L-glutamate (MNXM741173; chebi:29985), C5H8NO4, charge -1, SMILES [NH3+][C@@H](CCC(=O)[O-])C(=O)[O-]
- (2S)-2-[(E)-{[(2R,3S,4R,5R)-2,3,4,5-tetrahydroxyoxan-2-yl]methylidene}amino]pentanedioate (MNXM1409464; chebi:228150), C11H15NO9, charge -2, SMILES O=C([O-])CC[C@H](/N=C/[C@@]1(O)OC[C@@H](O)[C@@H](O)[C@@H]1O)C(=O)[O-]
- H(+) (MNXM1; mnx:PROTON), H, charge 1, SMILES [H+]
- H2O (WATER; mnx:WATER), H2O, charge 0, SMILES [H]O[H]

The same reaction in each source database:
- Rhea 77839: (2S)-2-[(E)-{[(2R,3S,4R,5R)-2,3,4,5-tetrahydroxyoxan-2-yl]methylidene}amino]pentanedioate + H2O + H(+) = 2-dehydro-D-glucose + L-glutamate
